A compound

Properties
- Formula: C2H4NO2R

Reactions
- this compound + H2O <=> Alcohol + Methylamine + CO2 (R12942, EC 3.5.1.137)

This compound is N-Methyl carbamate ester.
KEGG compound C22461

Comment
- Generic compound in reaction hierarchy

Cross-references
- PubChem: 497619820
